A biochemical reaction

Equation
Epithienamycin E + 2-Oxoglutarate + Oxygen <=> MM 4550 + Succinate + CO2

Compounds
* Oxygen (C00007, O2)
* CO2 (C00011, CO2)
* 2-Oxoglutarate (C00026, C5H6O5)
* Succinate (C00042, C4H6O4)
* Epithienamycin E (C11755, C13H16N2O8S2)
* MM 4550 (C20815, C13H16N2O9S2)

Substrate-product pairs
* Epithienamycin E / MM 4550 (RC03269)

Pathways
* Carbapenem biosynthesis (map00332)
* Biosynthesis of secondary metabolites (map01110)

This reaction is epithienamycin-E,2-oxoglutarate:oxygen oxidoreductase (sulfoxidation).
KEGG reaction R10742

Enzymes
* (EC 1.14.20.-)

Orthologs
* 2-oxoglutarate-dependent dioxygenase (thnG, cmmG, K18565)

Comment
* proposed pathway
* not yet characterized sufficiently

References
* Li R et al. Identification and characterization of the carbapenem MM 4550 and its gene cluster in Streptomyces argenteolus ATCC 11009. Chembiochem 15:320-31 (2014) PMID:24420617
